Text mining of the figure suggests these Homo sapiens genes: SON, NOD2, TRIP6, CCL2, INA

Caption: Significantly differentially expressed genes identified by KEGG that are involved in the NOD-like receptor signaling pathway. Red boxes indicate upregulated DEGs; Green boxes represented downregulated DEGs; (For interpretation of colors used in this figure, please refer to the web version of this article).
Paper: Transcriptome Analysis of Epithelioma Papulosum Cyprini Cells Infected by Reovirus Isolated from Allogynogenetic Silver Crucian Carp. Cui-Yu Ba, et al. Viruses. 2018 Mar;10(3):135. PMC5869528, F12
Pathway figure: NOD-like receptor signaling pathway
